NGF

Organism: Homo sapiens
Source: NetPath / Institute of Bioinformatics

Steps (the source gives no order):

(1) Binding
Participants: CRK, FRS2
Evidence (PubMed): 10092678

(2) Binding
Participants: FRS2, GRB2
Evidence (PubMed): 10092678

(3) Binding
Participants: GAB1, PIK3R2:PIK3R1 [cytoplasm]
Where:
  PIK3R2:PIK3R1 = complex of PIK3R2, PIK3R1
Evidence (PubMed): 9356464

(4) Binding
Participants: MYD88, NGFR
Evidence (PubMed): 12034707

(5) Binding
Participants: PTK2, CRK
Evidence (PubMed): 8631760

(6) Binding
Participants: MATK, NTRK1
Evidence (PubMed): 10329710

(7) Binding
Participants: MAPK3, SP1
Evidence (PubMed): 11571288

(8) Binding
Participants: SH2B1, GRB2
Evidence (PubMed): 9856458

(9) Binding
Participants: SRC, PRKCZ
Evidence (PubMed): 10527887

(10) Binding
Participants: GAB1, GRB2
Evidence (PubMed): 9356464

(11) Binding
Participants: PRKCI:IRAK1 [plasma membrane], NGFR
Where:
  PRKCI:IRAK1 = complex of PRKCI, IRAK1
Evidence (PubMed): 14684752

(12) Binding
Participants: NTRK1, NGFB
Location: plasma membrane
Where:
  NTRK1 (as a complex) = complex of NTRK1
  NGFB (as a complex) = complex of NGFB
Evidence (PubMed): 10490030

(13) Binding
Participants: NGFB [plasma membrane], NGFR
Evidence (PubMed): 15131306

(14) Binding
Participants: RIPK2, NGFR
Evidence (PubMed): 11487608

(15) Binding
Participants: SQSTM1, NTRK1
Evidence (PubMed): 11244088

(16) Binding
Participants: FRS2, GRB2:SOS1 [cytoplasm]
Where:
  GRB2:SOS1 = complex of GRB2, SOS1
Evidence (PubMed): 9182757, 9715270

(17) Binding
Participants: CRK, PXN
Evidence (PubMed): 8631760

(18) Binding
Participants: PRKCI, IRAK1
Evidence (PubMed): 14684752

(19) Binding
Participants: MAPK1, SP1
Evidence (PubMed): 11571288

(20) Binding
Participants: NGFB
Evidence (PubMed): 15131306

(21) Binding
Participants: RAF1, HRAS
Evidence (PubMed): 7935411

(22) Binding
Participants: GAB1, PTPN11
Evidence (PubMed): 9356464

(23) Binding
Participants: IRAK1, SQSTM1
Evidence (PubMed): 12034707

(24) Binding
Participants: NTRK1, FRS2
Evidence (PubMed): 10629055, 10092678

(25) Binding
Participants: NTRK1, PLCG1
Evidence (PubMed): 7510697

(26) Binding
Participants: MAGED1, NGFR
Evidence (PubMed): 12716928

(27) Transport
Moves between compartments (not named in the source): MAPK3
Evidence (PubMed): 8387505

(28) Binding
Participants: NTRK1, SH2B1
Evidence (PubMed): 9856458

(29) Binding
Participants: IRAK1, NGFR
Evidence (PubMed): 12034707

(30) Binding
Participants: SOS1, GRB2
Evidence (PubMed): 9715270, 7545337, 9268379

(31) Binding
Participants: IKBKB:CHUK:SQSTM1:IRAK1 [plasma membrane], NGFR
Where:
  IKBKB:CHUK:SQSTM1:IRAK1 = complex of IKBKB, CHUK, SQSTM1, IRAK1
Evidence (PubMed): 12034707

(32) Binding
Participants: NTRK1, NGFR
Evidence (PubMed): 10985348, 9927421

(33) Binding
Participants: NTRK1, FRS3
Evidence (PubMed): 10629055

(34) Transport
Moves between compartments (not named in the source): PRKCZ
Evidence (PubMed): 9285516

(35) Binding
Participants: MYD88, IRAK1
Evidence (PubMed): 12034707

(36) Binding
Participants: NTRK1, MAPK3
Evidence (PubMed): 1463607

(37) Binding
Participants: SRC, FRS2
Evidence (PubMed): 10092678

(38) Binding
Participants: NTRK1, DNAJA3
Evidence (PubMed): 15753086

(39) Binding
Participants: NTRK1, GRB2
Evidence (PubMed): 10748052

(40) Binding
Participants: TRAF6, SQSTM1
Evidence (PubMed): 11244088

(41) Binding
Participants: SHC1, GRB2
Evidence (PubMed): 8155326

(42) Binding
Participants: PRKCI, SRC
Evidence (PubMed): 11713277, 10848576

(43) Binding
Participants: SHC1, RASA1
Evidence (PubMed): 8155326

(44) Binding
Participants: GRB2, APS
Evidence (PubMed): 9856458

(45) Binding
Participants: CRK, SHC1
Evidence (PubMed): 8035825

(46) Binding
Participants: FRS2, PTPN11
Evidence (PubMed): 10092678

(47) Binding
Participants: BRAF, HRAS
Evidence (PubMed): 7935411

(48) Binding
Participants: SRC:PRKCI [plasma membrane], NTRK1
Where:
  SRC:PRKCI = complex of SRC, PRKCI
Evidence (PubMed): 11713277

(49) Binding
Participants: PTPN11, NTRK1
Evidence (PubMed): 9282923

(50) Binding
Participants: NTRK1, SHC1:CRK:PLCG1 [plasma membrane]
Where:
  SHC1:CRK:PLCG1 = complex of SHC1, CRK, PLCG1
Evidence (PubMed): 8552402

(51) Transport
Moves between compartments (not named in the source): MAGED1
Evidence (PubMed): 10985348

(52) Binding
Participants: RPS6KA1, CREBBP
Evidence (PubMed): 8756728

(53) Binding
Participants: SHC1, PLCG1
Evidence (PubMed): 8155326

(54) Binding
Participants: TRAF6, NGFR
Evidence (PubMed): 9915784, 10514511

(55) Binding
Participants: APS, NTRK1
Evidence (PubMed): 9856458

(56) Binding
Participants: SQSTM1, PRKCI
Evidence (PubMed): 11500922

(57) Binding
Participants: RPS6KA1, MAPK3
Evidence (PubMed): 8387505

(58) Binding
Participants: SHC1, NTRK1
Evidence (PubMed): 7541035, 8155326, 8226808

(59) Transport
Moves between compartments (not named in the source): MAPK1
Evidence (PubMed): 12706116

(60) Transport
Moves between compartments (not named in the source): NGFR
Evidence (PubMed): 12716928

(61) Transport
Moves between compartments (not named in the source): RELA
Evidence (PubMed): 11677267, 9915784, 10848576

(62) Binding
Participants: RAP1A, BRAF
Evidence (PubMed): 9560161

(63) Binding
Participants: BCAR1, CRK
Evidence (PubMed): 8631760

(64) Transport
Moves between compartments (not named in the source): PRKCI
Evidence (PubMed): 9285516

(65) Binding
Participants: IRAK1, TRAF6
Evidence (PubMed): 12034707

(66) Binding
Participants: SHC1, SOS1:GRB2 [cytoplasm]
Where:
  SOS1:GRB2 = complex of SOS1, GRB2
Evidence (PubMed): 9715270

(67) Phosphorylation
Reaction: RPS6KA1 -> RPS6KA1 {phosphorylated residue} [cytoplasm]
Enzyme or catalyst: MAPK3
Evidence (PubMed): 8387505

(68) Phosphorylation
Reaction: IRAK1 -> IRAK1 {phosphorylated residue} [cytoplasm]
Enzyme or catalyst: PRKCI
Evidence (PubMed): 14684752

(69) Phosphorylation
Reaction: NCL -> NCL (NUCLEOLIN) {phosphorylated residue} [cytoplasm]
Enzyme or catalyst: PRKCZ
Evidence (PubMed): 9388266

(70) Phosphorylation
Reaction: MAP2K1 -> MAP2K1 {phosphorylated residue} [cytoplasm]

(71) Phosphorylation
Reaction: MAPK1 -> MAPK1 {phosphorylated residue} [cytoplasm]

(72) Phosphorylation
Reaction: FRS2 -> FRS2 {phosphorylated residue} [cytoplasm]

(73) Phosphorylation
Reaction: SP1 -> SP1 {phosphorylated residue} [cytoplasm]
Enzyme or catalyst: MAPK1
Evidence (PubMed): 11571288

(74) Phosphorylation
Reaction: CREB1 -> CREB1 {O-phospho-serine at 133} [Nucleus]
Enzyme or catalyst: RPS6KA2
Evidence (PubMed): 9528766

(75) Phosphorylation
Reaction: BRAF -> BRAF {phosphorylated residue} [cytoplasm]
Enzyme or catalyst: BRAF
Evidence (PubMed): 7935374, 1748651

(76) Phosphorylation
Reaction: CREB1 -> CREB1 {phosphorylated residue} [Nucleus]
Enzyme or catalyst: MAPKAPK2
Evidence (PubMed): 9528766

(77) Phosphorylation
Reaction: MAP2K2 -> MAP2K2 {phosphorylated residue} [cytoplasm]

(78) Phosphorylation
Reaction: CREB1 -> CREB1 {O-phospho-serine at 133} [Nucleus]
Enzyme or catalyst: RPS6KA3
Evidence (PubMed): 9528766, 8688081

(79) Phosphorylation
Reaction: BAD -> BAD {phosphorylated residue} [cytoplasm]
Enzyme or catalyst: AKT1
Evidence (PubMed): 9346240

(80) Phosphorylation
Reaction: MAP2K1 -> MAP2K1 {phosphorylated residue} [cytoplasm]
Enzyme or catalyst: BRAF
Evidence (PubMed): 7935374, 7935411

(81) Phosphorylation
Reaction: SH2B -> SH2B (SH2B1) {phosphorylated residue} [plasma membrane]
Enzyme or catalyst: NTRK1
Evidence (PubMed): 9856458

(82) Phosphorylation
Reaction: PTPN11 -> PTPN11 {phosphorylated residue} [cytoplasm]

(83) Phosphorylation
Reaction: DNAJA3 -> DNAJA3 {phosphorylated residue} [plasma membrane]
Enzyme or catalyst: NTRK1
Evidence (PubMed): 15753086

(84) Phosphorylation
Reaction: ELK1 -> ELK1 {phosphorylated residue} [cytoplasm]

(85) Phosphorylation
Reaction: NTRK1 -> NTRK1 {phosphorylated residue} [plasma membrane]
Enzyme or catalyst: NTRK1
Evidence (PubMed): 9099755, 8155326, 1384575

(86) Phosphorylation
Reaction: PRKCI -> PRKCI {phosphorylated residue} [cytoplasm]
Enzyme or catalyst: SRC
Evidence (PubMed): 11500922, 11713277

(87) Phosphorylation
Reaction: IRAK1 -> IRAK1 {phosphorylated residue} [cytoplasm]
Enzyme or catalyst: IRAK1
Evidence (PubMed): 12034707

(88) Phosphorylation
Reaction: MAPK3 -> MAPK3 {phosphorylated residue} [cytoplasm]

(89) Phosphorylation
Reaction: PLCG1 -> PLCG1 {phosphorylated residue}
Enzyme or catalyst: NTRK1
Evidence (PubMed): 1712104, 1384575

(90) Phosphorylation
Reaction: MAP2K1 -> MAP2K1 {phosphorylated residue} [cytoplasm]
Enzyme or catalyst: PRKCI
Evidence (PubMed): 10848576

(91) Phosphorylation
Reaction: GAB1 -> GAB1 {phosphorylated residue} [cytoplasm]

(92) Phosphorylation
Reaction: CREB1 -> CREB1 {O-phospho-serine at 133} [Nucleus]
Enzyme or catalyst: RPS6KA1
Evidence (PubMed): 9528766

(93) Phosphorylation
Reaction: SHC1 -> SHC1 {phosphorylated residue} [plasma membrane]
Enzyme or catalyst: NTRK1
Evidence (PubMed): 8155326

Members (21): BAD, BRAF, CREB1, DNAJA3, ELK1, FRS2, GAB1, IRAK1, MAP2K1, MAP2K2, MAPK1, MAPK3, NTRK1, NUCLEOLIN, PLCG1, PRKCI, PTPN11, RPS6KA1, SH2B1, SHC1, SP1